A compound

Properties:
Formula: BiN3H2O9
Exact mass: 396.9595
Mol weight: 397.011

Classification:
Animal drugs in Japan > 93  Agents affecting digestive organs > 932  Antistomach, antidiarrhoics (including absorptives, antidiarrhoics, antibububble and preparations) > 9321  Astringents and preparations

Name of this compound: Bismuth subnitrate
KEGG compound C13102
Also called: Bismuth hydroxide nitrate oxide

Comment:
Same as: D01642

Cross-references:
CAS: 1304-85-4
PubChem: 585166
ChEBI: 31293
NIKKAJI: J2.783.890A
